CLEC2D: pathway-derived functional interactions
Reactome functional interaction network. Organism: Homo sapiens.

CLEC2D is functionally linked, without direction, to [same complex, shared input] KLRB1.